Type: protein
Organism: Homo sapiens

Targets:
- [this protein] up-regulates the activity of HRAS. PMID 24294527
- [this protein] up-regulates the activity of KRAS. PMID 24294527
- [this protein] up-regulates the activity of MRAS. PMID 24294527

Regulator: FNTB
Identifier: P49356
Protein name: Protein farnesyltransferase subunit beta